3-Mercaptopropionic Acid
Rattus norvegicus, Comparative Toxicogenomics Database, MeSH D015097

3-Mercaptopropionic Acid results in decreased activity of protein:
- Gad1, Gad2 (PMID 4154755)
